Olfr1209 (MGI:MGI:3031043)
Organism: Mus musculus
Type: Gene Ontology causal activity model

Annotated activities:
- Or4c29 acts causally upstream of or within G protein-coupled receptor signaling pathway [sequence alignment: PMID 14611657]
- Or4c29 acts causally upstream of or within sensory perception of smell [sequence alignment: PMID 14611657]
- Or4c29 has olfactory receptor activity [sequence alignment: PMID 14611657]
Other statements:
- Or4c29 (located in membrane) [sequence alignment: PMID 14611657]